# CTAGE
Organism: Homo sapiens
Source: UniProt family, family

Members (7):
1. CTAGE1, CTAGE15, CTAGE3P, CTAGE4, CTAGE6, CTAGE8, CTAGE9